N6-Acetyl-L-lysine + 2-Oxo-glutaric acid = 6-Acetamido-2-oxo-hexanoic acid + L-Glutamic acid ( Lysine degradation )
Source: INOH, through Pathway Commons. Organism: Homo sapiens.
Genes (1): AADAT
Small molecules (4): 2-Oxo-glutaric acid; 6-acetamido-2-oxohexanoic acid; L-glutamic acid; N(6)-acetyl-L-lysine
Pathway Commons derived these pairs by rule from the database's reactions. Any PMIDs belong to those reactions, and may not test the pair. Where INOH names a whole class, such as kinases, every member is listed, tested or not.

Network:
- Each of 2-Oxo-glutaric acid, L-glutamic acid, N(6)-acetyl-L-lysine, 6-acetamido-2-oxohexanoic acid is consumed under control of AADAT.
- Each of 2-Oxo-glutaric acid, N(6)-acetyl-L-lysine is used to produce 6-acetamido-2-oxohexanoic acid, L-glutamic acid.
- Each of L-glutamic acid, 6-acetamido-2-oxohexanoic acid is used to produce 2-Oxo-glutaric acid, N(6)-acetyl-L-lysine.
- AADAT controls production of 2-Oxo-glutaric acid, 6-acetamido-2-oxohexanoic acid, L-glutamic acid, N(6)-acetyl-L-lysine.
- 2-Oxo-glutaric acid reacts with N(6)-acetyl-L-lysine.
- L-glutamic acid reacts with 6-acetamido-2-oxohexanoic acid.